Histidine Biosynthesis (PW002418)

Organism: Saccharomyces cerevisiae S288C
Source: YMDB

Reactions of these enzymes among the pathway's metabolites
1. D-Erythro-imidazole-glycerol-phosphate => water + Imidazole acetol-phosphate; enzyme: Imidazoleglycerol-phosphate dehydratase (HIS3)
2. Imidazole acetol-phosphate + L-Glutamic acid => Oxoglutaric acid + L-histidinol phosphate; enzyme: Histidinol-phosphate aminotransferase (HIS5)
3. L-histidinol phosphate + water => L-histidinol + phosphate; enzyme: Histidinol-phosphatase (HIS2)
4. L-histidinol + NAD => hydron + NADH + Histidinal; enzyme: Histidine biosynthesis trifunctional protein (HIS4)
5. Histidinal + Water + NAD => Hydrogen Ion + NADH + L-Histidine; enzyme: Histidine biosynthesis trifunctional protein (HIS4)
6. water + NAD + L-histidinol => NADH + L-Histidine + hydron; enzyme: Histidine biosynthesis trifunctional protein (HIS4)
7. D-Ribose 5-phosphate + Adenosine triphosphate => Adenosine monophosphate + hydron + Phosphoribosyl pyrophosphate; enzyme: Ribose-phosphate pyrophosphokinase 5 (PRS5), Ribose-phosphate pyrophosphokinase 2 (PRS2), Ribose-phosphate pyrophosphokinase 1 (PRS1), Ribose-phosphate pyrophosphokinase 3 (PRS3), Ribose-phosphate pyrophosphokinase 4 (PRS4)
8. Phosphoribosyl pyrophosphate + Adenosine triphosphate + hydron => Pyrophosphate + 1-(5-phosphoribosyl)-5'-AMP; enzyme: ATP phosphoribosyltransferase (HIS1)
9. Phosphoribosyl pyrophosphate + Adenosine triphosphate + hydron => Pyrophosphate + 1-(5-phosphoribosyl)-ATP; enzyme: ATP phosphoribosyltransferase (HIS1)
10. 1-(5-phosphoribosyl)-ATP + water => hydron + Pyrophosphate + Phosphoribosyl-AMP; enzyme: Histidine biosynthesis trifunctional protein (HIS4)
11. Phosphoribosyl-AMP => water + PhosphoribosylformiminoAICAR-phosphate; enzyme: Histidine biosynthesis trifunctional protein (HIS4)
12. PhosphoribosylformiminoAICAR-phosphate => Phosphoribulosylformimino-AICAR-P; enzyme: 1-(5-phosphoribosyl)-5-[(5-phosphoribosylamino)methylideneamino] imidazole-4-carboxamide isomerase (HIS6)
13. Adenosine triphosphate + alpha-D-ribose 5-phosphate <=> Adenosine monophosphate + hydron + Phosphoribosyl pyrophosphate; enzyme: Ribose-phosphate pyrophosphokinase 5 (PRS5), Ribose-phosphate pyrophosphokinase 2 (PRS2), Ribose-phosphate pyrophosphokinase 3 (PRS3), Ribose-phosphate pyrophosphokinase 4 (PRS4)

Proteins
Imidazole glycerol phosphate synthase hisHF (HIS7, YBR248C, P33734); Histidinol-phosphate aminotransferase (HIS5, YIL116W, P07172); Imidazoleglycerol-phosphate dehydratase (HIS3, YOR202W, P06633); 1-(5-phosphoribosyl)-5-[(5-phosphoribosylamino)methylideneamino] imidazole-4-carboxamide isomerase (HIS6, YIL020C, P40545); Ribose-phosphate pyrophosphokinase 5 (PRS5, YOL061W, Q12265); Ribose-phosphate pyrophosphokinase 2 (PRS2, YER099C, P38620); Ribose-phosphate pyrophosphokinase 1 (PRS1, YKL181W, P32895); Ribose-phosphate pyrophosphokinase 3 (PRS3, YHL011C, P38689); ATP phosphoribosyltransferase (HIS1, YER055C, P00498); Histidine biosynthesis trifunctional protein (HIS4, YCL030C, P00815); Histidinol-phosphatase (HIS2, YFR025C, P38635); Ribose-phosphate pyrophosphokinase 4 (PRS4, YBL068W, P38063)

Metabolites
L-Glutamine; Imidazole acetol-phosphate; D-Erythro-imidazole-glycerol-phosphate; Adenosine monophosphate; Adenosine triphosphate; NAD; D-Ribose 5-phosphate; L-histidinol phosphate; NADH; Oxoglutaric acid; Phosphoribosyl-ATP; Pyrophosphate; L-Glutamic acid; Phosphoribosyl-AMP; L-Histidine; Phosphoribosyl pyrophosphate; 5-Amino-1-(5-phospho-D-ribosyl)imidazole-4-carboxamide; alpha-D-ribose 5-phosphate; L-histidinol; hydron; 1-(5-phosphoribosyl)-5'-AMP; water; phosphate; Acadesine; Histidinal; PhosphoribosylformiminoAICAR-phosphate; Phosphoribulosylformimino-AICAR-P; 1-(5-phosphoribosyl)-ATP